Relations of Homo sapiens N-acetyl-D-glucosamine 6-phosphate(2-) in Recon X, through Pathway Commons
The pairs below are inferred automatically from reactions and complexes. Any citations are for those, not for the pair itself.

N-acetyl-D-glucosamine 6-phosphate(2-) is produced from 2-acetamido-2-deoxy-D-glucopyranose 1-phosphate [PMID 11004509]; D-glucosamine 6-phosphate; acetyl-CoA(4-) [PMID 18675810]; aldehydo-N-acetyl-D-glucosamine [PMID 10824116, 17010375, 21073341].
N-acetyl-D-glucosamine 6-phosphate(2-) is used to produce 2-acetamido-2-deoxy-D-glucopyranose 1-phosphate [PMID 11004509]; D-glucosamine 6-phosphate; acetate.